5,7-dihydroxy-6-methoxy-2-phenylchromen-4-one
Canis lupus familiaris, Comparative Toxicogenomics Database, MeSH C080669

Effects on cell and tissue processes:
- 5,7-dihydroxy-6-methoxy-2-phenylchromen-4-one promotes the reaction [Paraquat results in decreased cellular metabolic process], in Madin Darby Canine Kidney Cells, Cell Line (PMID 30790579)
